Organism: Homo sapiens

Regulation collected from pathway and interaction resources:
PRKCD (Protein kinase C delta type) activates [this gene product] [PhosphoSite, SIGNOR, iPTMnet; PMID 18227431]
Signalling regulators without a cited paper, each acts on [this gene product]: PRKACA [PhosphoSite, iPTMnet]
AR (Androgen receptor) regulates transcription of [this gene product] [HTRIdb; PMID 20610535]
CTNNB1 (Catenin beta-1) represses transcription of [this gene product] [TFactS; PMID 16959035]
ELK1 (ETS domain-containing protein Elk-1) induces transcription of [this gene product] [ExTRI, NTNU.Curated, TRRUST, DoRothEA confidence D; PMID 19536094]
ESRRA (Steroid hormone receptor ERR1) induces transcription of [this gene product] [ARACNe-GTEx, ExTRI, NTNU.Curated, TRRUST, DoRothEA confidence D; PMID 19536094]
Phosphorylation at Ser31 by PRKCD [PhosphoSite]; PRKACA [PhosphoSite]
Phosphorylation at Ser185 by PRKCD [PhosphoSite]; PRKACA [PhosphoSite]
Phosphorylation at Thr186 by PRKCD [PhosphoSite]; PRKACA [PhosphoSite]
Phosphorylation at Ser220 by PRKACA [PhosphoSite]
Phosphorylation at Thr237 by PRKCD [PhosphoSite, SIGNOR; PMID 18227431]
Phosphorylation at Ser280 by PRKCD [PhosphoSite]
Binding partners, no direction known: AR [HPRD, SPIKE; PMID 10903152, 16713569]; FADD [HINT, HPRD, InnateDB, Lit-BM-17, Wang; PMID 11376335, 11753396, 15302871]; NR3C1 [HPRD, Lit-BM-17; PMID 10903152, 12099703]; TNFRSF10A [HPRD, Lit-BM-17, Wang; PMID 11376335]

Intercellular roles and location: intracellular

Target: DAP3
Identifier: P51398
Protein name: Small ribosomal subunit protein mS29